Conjugate transporter (TC 3.A.1.208)
Organism: Homo sapiens
Source: UniProt family, subfamily

Members (11):
1. ABCC1, ABCC10, ABCC11, ABCC12, ABCC2, ABCC3, ABCC4, ABCC5, ABCC6, ABCC8, ABCC9